MNXR166942: reaction in the MetaNetX namespace

Reaction: 5-dehydroepisterol + NADP(+) + 2 H2O = H(+) + ergosta-5,7-dien-3betabeta-ol + O2 + NADPH
Mass and charge balanced.
Compounds:
- 5-dehydroepisterol (MNXM1370323; chebi:52972), C28H44O, charge 0, SMILES C=C(CC[C@@H](C)[C@H]1CC[C@H]2C3=CC=C4C[C@@H](O)CC[C@]4(C)[C@H]3CC[C@]12C)C(C)C
- NADP(+) (MNXM5; chebi:58349), C21H25N7O17P3, charge -3, SMILES NC(=O)C1=CC=C[N+]([C@@H]2O[C@H](COP(=O)([O-])OP(=O)([O-])OC[C@H]3O[C@@H](N4C=NC5=C4N=CN=C5N)[C@H](OP(=O)([O-])[O-])[C@@H]3O)[C@@H](O)[C@H]2O)=C1
- H2O (WATER; mnx:WATER), H2O, charge 0, SMILES [H]O[H]
- H(+) (MNXM1; mnx:PROTON), H, charge 1, SMILES [H+]
- ergosta-5,7-dien-3betabeta-ol (MNXM35558; chebi:66918), C28H46O, charge 0, SMILES CC(C)[C@@H](C)CC[C@@H](C)[C@H]1CC[C@H]2C3=CC=C4C[C@@H](O)CC[C@]4(C)[C@H]3CC[C@]12C
- O2 (MNXM735438; chebi:15379), O2, charge 0, SMILES O=O
- NADPH (MNXM738702; chebi:57783), C21H26N7O17P3, charge -4, SMILES NC(=O)C1=CN([C@@H]2O[C@H](COP(=O)([O-])OP(=O)([O-])OC[C@H]3O[C@@H](N4C=NC5=C4N=CN=C5N)[C@H](OP(=O)([O-])[O-])[C@@H]3O)[C@@H](O)[C@H]2O)C=CC1

The same reaction in each source database:
- Rhea 34011: 5-dehydroepisterol + NADP(+) + 2 H2O = ergosta-5,7-dien-3betabeta-ol + NADPH + O2 + H(+)
